Curated chemical-gene interactions, Comparative Toxicogenomics Database
Organism: Aphis gossypii

Effects on cell and tissue processes:
- [Piperonyl Butoxide results in increased response to insecticide] which results in increased susceptibility to the compound, in Tissues (PMID 28456311)
- [spirotetramat results in decreased response to insecticide] which results in decreased susceptibility to the compound, in Tissues (PMID 28456311)
- [triphenyl phosphate results in increased response to insecticide] which results in increased susceptibility to the compound, in Tissues (PMID 28456311)

Compound: Thiamethoxam (MeSH D000077922)
